Reaction: serotonin [side 1] = serotonin [side 2]
Mass and charge balanced. Transport between compartments.
Compounds:
- serotonin (MNXM357; chebi:350546), C10H13N2O, charge 1, SMILES [NH3+]CCC1=CNC2=C1C=C(O)C=C2

The same reaction in each source database:
- BiGG: Serotonin [model boundary] = Serotonin [cytosol]
- BiGG: Serotonin [model boundary] = Serotonin [extracellular]
- BiGG: Serotonin [cytosol] = Serotonin [extracellular]
- Rhea: serotonin(out) = serotonin(in)
- VMH: Serotonin [extracellular] => Serotonin [periplasm]
- VMH: Serotonin [extracellular] => Serotonin [cytosol]

Names: DM srtn; Serotonin exchange; Serotonin uniport

Source identifiers: BiGG DM_srtn_c, BiGG EX_srtn_e, BiGG SRTNtu, Rhea 73867, VMH SRTNtex, VMH SRTNtu
MetaNetX MNXR104538
